Lysine degradation in Streptomyces albus J1074
Subsystem of Salb-GEM, a genome-scale metabolic model of Streptomyces albus J1074. It holds 1 reaction and 1 gene.
The model file names no subsystems; reactions are grouped by the subsystem or pathway that their identifiers have in BiGG, VMH, KEGG or MetaCyc, so a group may be only a fragment of its pathway.

1. 5-aminopentanamide amidohydrolase (APENTAMAH), EC 3.5.1.30
   H2O + 5-Aminopentanamide <-> Ammonium + 5-Aminopentanoate  (cytoplasm)
   Genes: XNR_5395
   Note: Additional reactions based on new genes from KEGG